Subunit: GGCX
Organism: Homo sapiens

Complexes listed under this subunit:
1. BGLAP, GGCX [PDB; PDB:9bux, PDB:9bur]
2. PRRG2, GGCX [PDB; PDB:9bvq, PDB:9bvp]